Organism: Salmonella dublin (strain CT_02021853)

Sub-pathway: CTP from UDP
Step 2 of 2: CTP synthase, gene pyrG (SeD_A3267), UniProt B5FTV0, EC 6.3.4.2
  UTP + L-glutamine + ATP + H2O = CTP + L-glutamate + ADP + phosphate + 2 H(+) [RHEA:26426]
  L-glutamine + H2O = L-glutamate + NH4(+) [RHEA:15889]
  UTP + NH4(+) + ATP = CTP + ADP + phosphate + 2 H(+) [RHEA:16597]
  Regulation: Allosterically activated by GTP, when glutamine is the substrate; GTP has no effect on the reaction when ammonia is the substrate. The allosteric effector GTP functions by stabilizing the protein conformation that binds the tetrahedral intermediate(s) formed during glutamine hydrolysis. Inhibited by the product CTP, via allosteric rather than competitive inhibition.
  Evidence for the pathway: by sequence model

Pathway: CTP biosynthesis via de novo pathway (pyrimidine metabolism) in Salmonella dublin (strain CT_02021853).
